RHEA:29131: menaquinol-8 + nitrate = menaquinone-8 + nitrite + H2O

Left side:
- menaquinol-8: CHEBI:61684; formula C51H74O2, charge 0; SMILES CC(C)=CCC/C(C)=C/CC/C(C)=C/CC/C(C)=C/CC/C(C)=C/CC/C(C)=C/CC/C(C)=C/CC/C(C)=C/Cc1c(C)c(O)c2ccccc2c1O
- nitrate: CHEBI:17632; formula NO3, charge -1; SMILES O=[N+]([O-])[O-]
Right side:
- menaquinone-8: CHEBI:44027; formula C51H72O2, charge 0; SMILES CC(C)=CCC/C(C)=C/CC/C(C)=C/CC/C(C)=C/CC/C(C)=C/CC/C(C)=C/CC/C(C)=C/CC/C(C)=C/CC1=C(C)C(=O)c2ccccc2C1=O
- nitrite: CHEBI:16301; formula NO2, charge -1; SMILES O=N[O-]
- H2O [water]: CHEBI:15377; formula H2O, charge 0; SMILES O
Reaction SMILES (left to right): CC(C)=CCC/C(C)=C/CC/C(C)=C/CC/C(C)=C/CC/C(C)=C/CC/C(C)=C/CC/C(C)=C/CC/C(C)=C/CC1=C(O)C2=CC=CC=C2C(O)=C1C.O=[N+]([O-])[O-]>>CC(C)=CCC/C(C)=C/CC/C(C)=C/CC/C(C)=C/CC/C(C)=C/CC/C(C)=C/CC/C(C)=C/CC/C(C)=C/C/C1=C(\C)C(=O)C2=CC=CC=C2C1=O.O=N[O-].[H]O[H]
Status: approved, chemically balanced.
Gene Ontology function: GO:0160182 nitrate reductase (quinone) activity
Specific form of: a menaquinol + nitrate = a menaquinone + nitrite + H2O (RHEA:29127)

Literature: PMID:14674886
